chelerythrine
Homo sapiens, Comparative Toxicogenomics Database, MeSH C016299

Chelerythrine results in increased cleavage of protein:
- CASP2, CASP3, CASP6, CASP7, CASP9, LMNA, PTGES3, SPTAN1 (PMID 26124276)

Chelerythrine results in decreased activity of protein:
- ABCB11 (PMID 24014644)
- CFTR (PMID 14744818)

Chelerythrine results in increased activity of protein:
- NTS (PMID 18313772)

Interactions in context:
- chelerythrine inhibits the reaction [ABCB11 protein results in increased transport of Taurocholic Acid] (PMID 24014644)
- chelerythrine inhibits the reaction [Resveratrol affects the expression of BCL2 protein] (PMID 31151226)
- Acetylcysteine inhibits the reaction [chelerythrine results in increased cleavage of CASP3 protein] (PMID 26124276)
- Dithiothreitol inhibits the reaction [chelerythrine results in increased cleavage of CASP3 protein] (PMID 26124276)
- quinoline-val-asp(OMe)-CH2-OPH inhibits the reaction [chelerythrine results in increased cleavage of CASP3 protein] (PMID 26124276)
- S-methyl glutathione inhibits the reaction [chelerythrine results in increased cleavage of CASP3 protein] (PMID 26124276)
- chelerythrine inhibits the reaction [CASR protein results in increased uptake of Calcium] (PMID 21562303)
- [AG 1879 co-treated with chelerythrine] inhibits the reaction [CXCL8 protein results in increased secretion of MMP9 protein] (PMID 15831558)
- chelerythrine inhibits the reaction [Acids results in increased expression of CXCL8 mRNA] (PMID 19074641)
- chelerythrine inhibits the reaction [Acids results in increased secretion of CXCL8 protein] (PMID 19074641)
- chelerythrine inhibits the reaction [CXCL8 protein results in increased phosphorylation of MAPK1 protein] (PMID 15831558)
- chelerythrine inhibits the reaction [CXCL8 protein results in increased phosphorylation of MAPK3 protein] (PMID 15831558)
- chelerythrine inhibits the reaction [EGF protein inhibits the reaction [Acetaldehyde affects the localization of TJP1 protein]] (PMID 17991733)
- chelerythrine inhibits the reaction [EGF protein results in decreased susceptibility to Acetaldehyde] (PMID 17991733)
- chelerythrine inhibits the reaction [Glucose results in increased expression of FN1 protein] (PMID 12388107)
- chelerythrine inhibits the reaction [Acids results in increased expression of IL6 mRNA] (PMID 19074641)
- chelerythrine inhibits the reaction [Acids results in increased secretion of IL6 protein] (PMID 19074641)
- chelerythrine inhibits the reaction [Phenylephrine results in decreased activity of KCND3 protein alternative form] (PMID 11709419)
- chelerythrine inhibits the reaction [Resveratrol affects the expression of MYC protein] (PMID 31151226)
- chelerythrine inhibits the reaction [Calcium results in increased phosphorylation of PRKCE protein] (PMID 21562303)
- chelerythrine inhibits the reaction [Acids results in increased activity of RELA protein] (PMID 19074641)
- chelerythrine inhibits the reaction [Glucose results in increased activity of RELA protein] (PMID 12388107)
- chelerythrine inhibits the reaction [SLC5A6 protein results in increased transport of Biotin] (PMID 15561972)

Effects on cell and tissue processes:
- chelerythrine promotes the reaction [Cytarabine results in increased apoptotic DNA fragmentation], in U937 Cells (PMID 7949469)
- chelerythrine promotes the reaction [Cytarabine results in increased apoptotic DNA fragmentation], in HL-60 Cells (PMID 7949469)
- chelerythrine results in increased apoptotic DNA fragmentation, in U937 Cells (PMID 7949469)
- chelerythrine results in increased apoptotic DNA fragmentation, in HL-60 Cells (PMID 7949469)
- Aurintricarboxylic Acid inhibits the reaction [chelerythrine results in increased apoptotic process], in HL-60 Cells (PMID 11853698)
- Aurintricarboxylic Acid inhibits the reaction [chelerythrine results in increased apoptotic process], in Blood Cells, Cell Line, Tumor (PMID 11853698)
- Carbonyl Cyanide p-Trifluoromethoxyphenylhydrazone affects the reaction [chelerythrine results in increased apoptotic process], in Blood Cells, Cell Line, Tumor (PMID 11853698)
- chelerythrine inhibits the reaction [Calcitriol inhibits the reaction [Ceramides results in increased apoptotic process]], in HL-60 Cells (PMID 9581819)
- chelerythrine results in increased apoptotic process, in HL-60 Cells (PMID 11853698)
- chelerythrine results in increased apoptotic process, in Blood Cells, Cell Line, Tumor (PMID 11853698)
- chelerythrine affects the reaction [Tetradecanoylphorbol Acetate affects calcium ion homeostasis], in Erythrocytes (PMID 27771709)
- chelerythrine inhibits the reaction [Calcitriol promotes the reaction [Capsaicin results in increased cell differentiation]], in HL-60 Cells (PMID 11408028)
- chelerythrine inhibits the reaction [Capsaicin promotes the reaction [Calcitriol results in increased cell differentiation]], in HL-60 Cells (PMID 11408028)
- chelerythrine inhibits the reaction [Capsaicin promotes the reaction [Tretinoin results in increased cell differentiation]], in HL-60 Cells (PMID 11408028)
- chelerythrine inhibits the reaction [Tretinoin promotes the reaction [Capsaicin results in increased cell differentiation]], in HL-60 Cells (PMID 11408028)
- chelerythrine results in decreased cell population proliferation, in Osteoblasts, Cell Line, Tumor (PMID 10449625)
- chelerythrine results in decreased cellular response to resveratrol, in Human Umbilical Vein Endothelial Cells (PMID 31151226)
- chelerythrine results in increased chromosome condensation, in Neural Stem Cells, Cell Line, Tumor (PMID 26124276)
- quinoline-val-asp(OMe)-CH2-OPH inhibits the reaction [chelerythrine results in increased chromosome condensation], in Neural Stem Cells, Cell Line, Tumor (PMID 26124276)
- [Dithiothreitol co-treated with chelerythrine] results in increased nuclear fragmentation involved in apoptotic nuclear change, in Neural Stem Cells, Cell Line, Tumor (PMID 26124276)
- chelerythrine results in increased oncosis, in Neural Stem Cells, Cell Line, Tumor (PMID 26124276)
- quinoline-val-asp(OMe)-CH2-OPH inhibits the reaction [chelerythrine results in increased oncosis], in Neural Stem Cells, Cell Line, Tumor (PMID 26124276)
- calphostin C promotes the reaction [chelerythrine inhibits the reaction [lysophosphatidic acid results in increased plasma membrane phospholipid scrambling]], in Erythrocytes (PMID 27771709)
- calphostin C promotes the reaction [chelerythrine inhibits the reaction [Tetradecanoylphorbol Acetate results in increased plasma membrane phospholipid scrambling]], in Erythrocytes (PMID 27771709)
- chelerythrine inhibits the reaction [lysophosphatidic acid results in increased plasma membrane phospholipid scrambling], in Erythrocytes (PMID 27771709)
- chelerythrine inhibits the reaction [Tetradecanoylphorbol Acetate results in increased plasma membrane phospholipid scrambling], in Erythrocytes (PMID 27771709)
- chelerythrine promotes the reaction [calphostin C inhibits the reaction [lysophosphatidic acid results in increased plasma membrane phospholipid scrambling]], in Erythrocytes (PMID 27771709)
- chelerythrine promotes the reaction [calphostin C inhibits the reaction [Tetradecanoylphorbol Acetate results in increased plasma membrane phospholipid scrambling]], in Erythrocytes (PMID 27771709)
- [ethanimidothioic acid N-((N-butylthio-N-methylamino)-carbonyloxy)-methylester co-treated with chelerythrine] inhibits the reaction [lysophosphatidic acid results in increased plasma membrane phospholipid scrambling], in Erythrocytes (PMID 27771709)
- ethanimidothioic acid N-((N-butylthio-N-methylamino)-carbonyloxy)-methylester promotes the reaction [chelerythrine inhibits the reaction [Tetradecanoylphorbol Acetate results in increased plasma membrane phospholipid scrambling]], in Erythrocytes (PMID 27771709)
- chelerythrine results in increased positive regulation of apoptotic DNA fragmentation, in HL-60 Cells (PMID 9727944)
- chelerythrine results in increased positive regulation of cell death, in Mammary Glands, Human, Cell Line, Tumor (PMID 25330770)
- Acetylcysteine inhibits the reaction [chelerythrine results in increased positive regulation of cysteine-type endopeptidase activity involved in execution phase of apoptosis], in Neural Stem Cells, Cell Line, Tumor (PMID 26124276)
- chelerythrine results in increased positive regulation of cysteine-type endopeptidase activity involved in execution phase of apoptosis, in Neural Stem Cells, Cell Line, Tumor (PMID 26124276)
- Dithiothreitol inhibits the reaction [chelerythrine results in increased positive regulation of cysteine-type endopeptidase activity involved in execution phase of apoptosis], in Neural Stem Cells, Cell Line, Tumor (PMID 26124276)
- quinoline-val-asp(OMe)-CH2-OPH inhibits the reaction [chelerythrine results in increased positive regulation of cysteine-type endopeptidase activity involved in execution phase of apoptosis], in Neural Stem Cells, Cell Line, Tumor (PMID 26124276)
- S-methyl glutathione inhibits the reaction [chelerythrine results in increased positive regulation of cysteine-type endopeptidase activity involved in execution phase of apoptosis], in Neural Stem Cells, Cell Line, Tumor (PMID 26124276)
- Acetylcysteine inhibits the reaction [chelerythrine results in increased positive regulation of necrotic cell death], in Neural Stem Cells, Cell Line, Tumor (PMID 26124276)
- benzyloxycarbonyl-valyl-alanyl-aspartyl-fluoromethane inhibits the reaction [chelerythrine results in increased positive regulation of necrotic cell death], in Neural Stem Cells, Cell Line, Tumor (PMID 26124276)
- chelerythrine results in increased positive regulation of necrotic cell death, in Neural Stem Cells, Cell Line, Tumor (PMID 26124276)
- Dithiothreitol inhibits the reaction [chelerythrine results in increased positive regulation of necrotic cell death], in Neural Stem Cells, Cell Line, Tumor (PMID 26124276)
- quinoline-val-asp(OMe)-CH2-OPH inhibits the reaction [chelerythrine results in increased positive regulation of necrotic cell death], in Neural Stem Cells, Cell Line, Tumor (PMID 26124276)
- S-methyl glutathione inhibits the reaction [chelerythrine results in increased positive regulation of necrotic cell death], in Neural Stem Cells, Cell Line, Tumor (PMID 26124276)
- chelerythrine inhibits the reaction [Tetradecanoylphorbol Acetate results in increased positive regulation of protein kinase C activity], in Prostate, Cell Line, Tumor (PMID 18313772)
- chelerythrine results in decreased protein kinase C signaling, in Prostate, Cell Line, Tumor (PMID 18313772)
- chelerythrine inhibits the reaction [Resveratrol affects regulation of cell population proliferation], in Human Umbilical Vein Endothelial Cells (PMID 31151226)
- chelerythrine affects regulation of glycolytic process, in HL-60 Cells (PMID 9727944)
- [chelerythrine affects regulation of glycolytic process] which results in increased abundance of fructose-1,6-diphosphate, in HL-60 Cells (PMID 9727944)
- chelerythrine affects regulation of phospholipid metabolic process, in HL-60 Cells (PMID 9727944)
- [chelerythrine affects regulation of phospholipid metabolic process] which results in increased abundance of Cytidine Diphosphate, in HL-60 Cells (PMID 9727944)
- chelerythrine affects regulation of purine nucleotide metabolic process, in HL-60 Cells (PMID 9727944)
- [chelerythrine affects regulation of purine nucleotide metabolic process] which results in decreased abundance of Adenosine Triphosphate, in HL-60 Cells (PMID 9727944)
- [chelerythrine affects regulation of purine nucleotide metabolic process] which results in decreased abundance of NAD, in HL-60 Cells (PMID 9727944)
- chelerythrine results in decreased response to oxidative stress, in Coronary Vessels, Myocytes, Smooth Muscle (PMID 12135321)
